Possible Homo sapiens genes, matched automatically to the figure's text: EGFR, NF1, MTOR, CDK4

Paper: PMC6128202
Pathway figure: Main signaling pathways affected in high-grade gliomas
